Chorismate biosynthesis in Staphylococcus haemolyticus (strain JCSC1435)

Class: Metabolic intermediate biosynthesis

Sub-pathway: chorismate from D-erythrose 4-phosphate and phosphoenolpyruvate
Step 2 of 7: 3-dehydroquinate synthase, gene aroB (SH1447), UniProt Q4L6G9, EC 4.2.3.4
  7-phospho-2-dehydro-3-deoxy-D-arabino-heptonate = 3-dehydroquinate + phosphate [RHEA:21968]
  Cofactors: Co(2+), Zn(2+), NAD(+)
  Location: Cytoplasm
  Evidence for the pathway: by sequence model
Step 3 of 7: 3-dehydroquinate dehydratase, gene aroD (SH2055), UniProt Q4L4R1, EC 4.2.1.10
  3-dehydroquinate = 3-dehydroshikimate + H2O [RHEA:21096]
  Function: Involved in the third step of the chorismate pathway, which leads to the biosynthesis of aromatic amino acids. Catalyzes the cis-dehydration of 3-dehydroquinate (DHQ) and introduces the first double bond of the aromatic ring to yield 3-dehydroshikimate.
  Evidence for the pathway: by sequence model
Step 4 of 7: Shikimate dehydrogenase (NADP(+)), gene aroE (SH1319), UniProt Q4L6U7, EC 1.1.1.25
  shikimate + NADP(+) = 3-dehydroshikimate + NADPH + H(+) [RHEA:17737]
  Function: Involved in the biosynthesis of the chorismate, which leads to the biosynthesis of aromatic amino acids. Catalyzes the reversible NADPH linked reduction of 3-dehydroshikimate (DHSA) to yield shikimate (SA).
  Evidence for the pathway: by sequence model
Step 5 of 7: Shikimate kinase, gene aroK (SH1378), UniProt Q4L6N8, EC 2.7.1.71
  shikimate + ATP = 3-phosphoshikimate + ADP + H(+) [RHEA:13121]
  Cofactors: Mg(2+)
  Location: Cytoplasm
  Function: Catalyzes the specific phosphorylation of the 3-hydroxyl group of shikimic acid using ATP as a cosubstrate.
  Evidence for the pathway: by sequence model
Step 6 of 7: 3-phosphoshikimate 1-carboxyvinyltransferase, gene aroA (SH1448), UniProt Q4L6G8, EC 2.5.1.19
  3-phosphoshikimate + phosphoenolpyruvate => 5-O-(1-carboxyvinyl)-3-phosphoshikimate + phosphate [RHEA:21256]
  Location: Cytoplasm
  Function: Catalyzes the transfer of the enolpyruvyl moiety of phosphoenolpyruvate (PEP) to the 5-hydroxyl of shikimate-3-phosphate (S3P) to produce enolpyruvyl shikimate-3-phosphate and inorganic phosphate.
  Evidence for the pathway: by sequence model
Step 7 of 7: Chorismate synthase, gene aroC (SH1446), UniProt Q4L6H0, EC 4.2.3.5
  5-O-(1-carboxyvinyl)-3-phosphoshikimate = chorismate + phosphate [RHEA:21020]
  Cofactors: FMNH2
  Function: Catalyzes the anti-1,4-elimination of the C-3 phosphate and the C-6 proR hydrogen from 5-enolpyruvylshikimate-3-phosphate (EPSP) to yield chorismate, which is the branch point compound that serves as the starting substrate for the three terminal pathways of aromatic amino acid biosynthesis. This reaction introduces a second double bond into the aromatic ring system.
  Evidence for the pathway: by sequence model
